MNXR103616: RE2129

Reaction: 6-Hydroxytetrahydro-beta-carboline + H(+) + H2O = formaldehyde + serotonin
Mass and charge balanced.
Compounds:
- 6-Hydroxytetrahydro-beta-carboline (MNXM102111; chebi:69060), C11H12N2O, charge 0, SMILES OC1=CC=C2NC3=C(CCNC3)C2=C1
- H(+) (MNXM1; mnx:PROTON), H, charge 1, SMILES [H+]
- H2O (WATER; mnx:WATER), H2O, charge 0, SMILES [H]O[H]
- formaldehyde (MNXM1364673; chebi:16842), CH2O, charge 0, SMILES [H]C([H])=O
- serotonin (MNXM357; chebi:350546), C10H13N2O, charge 1, SMILES [NH3+]CCC1=CNC2=C1C=C(O)C=C2

The same reaction in each source database:
- BiGG RE2129C (RE2129): H2O H2O + 6-hydroxy-1,2,3,4-tetrahydro-beta-carboline = Formaldehyde + Serotonin
- VMH RE2129C: Serotonin + formaldehyde => Water + 6-hydroxy-1,2,3,4-tetrahydro-beta-carboline
